Increase, Cell Proliferation leads to Increase, lung cancer
Key event relationship 1980, AOP-Wiki
Upstream event: Increase, Cell Proliferation
Downstream event: Increase, lung cancer

Taxa (evidence): human (high), rat (high), mouse (high)
Life stages: All life stages (high)
Sex: Unspecific (high)

Part of:
- Deposition of energy leading to lung cancer (AOP 272)

Description:
Cell proliferation is a process that occurs in normal healthy cells, allowing for tissue growth and repair. It is controlled by the cell cycle, which contains specific and highly controlled checkpoints that must be passed before the cell can undergo DNA synthesis and mitosis (Pucci et al., 2000; Bertram, 2001; Eymin & Gazzeri, 2009). In cases where there are cells that contain severely damaged DNA or that are unneeded, regulatory mechanisms may arrest pro-proliferative signals and instead direct the cell cycle towards apoptosis (programmed cell death) (Portt et al., 2011). Proliferation may also be halted if the protective telomeres capping the ends of chromosomes become too short to support DNA replication; this causes cells to either enter into a state of replicative senescence (Bertram, 2001; Panov, 2005; Hanahan & Weinberg, 2011) or to undergo apoptosis (Hanahan & Weinberg, 2011). The cell cycle thus plays an important role in balancing cell proliferation with cell death to maintain homeostasis (Pucci et al., 2000; Bertram, 2001; Panov, 2005; Portt et al., 2011).
Dysregulation of the cell cycle may lead to abnormally high rates of cellular proliferation. This may occur through upregulation of pro-proliferative signalling, downregulation of anti-proliferative signaling (including alterations to proteins controlling cell cycle checkpoints), increasing resistance to pro-apoptotic signalling, and evasion of replicative senescence (Bertram, 2001; Panov, 2005; Hanahan & Weinberg, 2011). As these pro-proliferative events accumulate and cellular proliferation rates increase, cells may become increasingly tumourigenic. High rates of cellular proliferation may thus lead to the development of cancer; if these processes occur in the lung specifically, the end result may be lung cancer (Panov, 2005; Eymin & Gazzeri, 2009; Sanders & Albitar, 2010; Larsen & Minna, 2011).

Biological plausibility:
There is a strong biological plausibility for the relationship between cell proliferation and lung cancer. This is heavily supported by the multitude of research examining the general mechanistic control of cell proliferation, and the ways in which dysregulation of cell proliferation promotes the transformation of normal cells to carcinogenic ones (Pucci et al. 2000; Bertram 2001; Panov 2005; Eymin and Gazzeri 2009; Hanahan and Weinberg 2011; Larsen and Minna 2011). In this section, an overview cell proliferation processes will be provided, followed by a discussion of how these control mechanisms are modified to increase cell proliferation rates in carcinogenesis.
Cell proliferation rates are controlled by the cell cycle. The cell cycle consists of five phases: G0, G1, S, G2, and M. G0 is described as the quiescent stage, where cells are inactive in terms of cellular proliferation. The cell exits G0 and enters G1, when growth signals are initiated. G1 is known as a gap phase, where the cell begins to prepare for DNA synthesis. In the S-phase, DNA is replicated and identical sister chromatids are formed in preparation for cell division. Another gap phase, known as G2, follows DNA synthesis; during G2, cell organelles are duplicated as the cell prepares to divide. Mitosis occurs during the M-phase, which culminates in cytokinesis and the production of two genetically-identical daughter cells (Pucci et al. 2000; Eymin and Gazzeri 2009).
Progression through the cell cycle is highly regulated and very tightly controlled, as there is a very specific and time-sensitive order of events that must occur to ensure proper cell division (Pucci et al. 2000; Bertram 2001; Eymin and Gazzeri 2009; Hanahan and Weinberg 2011). As such, there are several key check-points that must be passed before the cell can proceed into the next phase of the cell cycle. One of the most important checkpoints is between G1 and S, known as the restriction point; it is the ‘point of no return’ in terms of DNA synthesis. This check point is controlled by RB (Pucci et al. 2000; Bertram 2001; Eymin and Gazzeri 2009), a protein that decides whether the cell cycle progresses by integrating intra- and extra-cellular signals (Hanahan and Weinberg 2011). In its unphosphorylated state, RB binds tightly to the transcription factor E2F and thus prevents transcription of genes required for DNA synthesis. When growth signals are received by the cell, this activates the transcription of cyclin-D and cyclin-dependent kinase (CDK) 4 and CDK6. Binding of cyclin-D with CDK4 or CDK6 allows activation of the kinase function, which results in the phosphorylation of RB. Phosphorylated RB releases E2F, allowing for the transcription of genes required not only for DNA synthesis, but also for maintaining the phosphorylated state of RB throughout the DNA synthesis process (Pucci et al. 2000; Bertram 2001; Panov 2005; Eymin and Gazzeri 2009).
The protein product of TP53, p53, also plays an important role in controlling the cell cycle. This tumour suppressor protein is responsible for DNA quality control and for monitoring stresses within the cell. If DNA damage is detected (Bertram 2001; Panov 2005; Hanahan and Weinberg 2011; Larsen and Minna 2011) or if cellular supplies (such as nucleotides, oxygen or glucose) are inadequate (Bertram 2001; Hanahan and Weinberg 2011), p53 is upregulated. Even in the presence of growth signals, p53 inhibits RB phosphorylation and prevents activation of E2F (Bertram 2001), thereby halting the cell cycle. This cell cycle arrest provides the DNA repair machinery time to repair the damaged DNA before the process of cell division is resumed. If the damage is too severe, p53 can trigger cell death through the process of apoptosis (Bertram 2001; Hanahan and Weinberg 2011; Larsen and Minna 2011).
Apoptosis is a non-inflammatory process of programmed cell death that is used to remove heavily damaged, defective, or unneeded cells. This process is homeostatically balanced with cell proliferation, thus allowing the organism to adapt to and change with its environment as required (Pucci et al. 2000; Bertram 2001; Panov 2005; Portt et al. 2011). A higher proportion of pro-apoptotic compared to anti-apoptotic factors will trigger a cell to undergo apoptosis (Hanahan and Weinberg 2011; Portt et al. 2011). This programmed cell death can be initiated by an intrinsic pathway mediated by cytochrome C release from the mitochondria, or by an extrinsic pathway mediated by death receptors on the plasma membrane. After initiation of apoptosis, a sequential cascade of caspase activations eventually leads to the characteristic hallmarks of apoptosis, including DNA and nuclear fragmentation, and break-down of cellular components (Panov 2005; Hanahan and Weinberg 2011; Portt et al. 2011). Key regulators of apoptosis include p53 and Bcl-2, while the main executors are the caspases (Panov 2005; Hanahan and Weinberg 2011).
In addition to cell cycle checkpoints and apoptosis, cell proliferation is also limited by telomere length. Telomeres are six-nucleotide repeats found on the ends of chromosomes that protect coding DNA from damage (Bertram 2001; Ferguson and Alt 2001; Panov 2005; Vodicka et al. 2018). After each round of replication, however, telomeres become progressively shorter due to the unidirectionality (5’-3’) of the replication machinery (Bertram 2001; Panov 2005). Eventually, the telomeres become too short to support cellular proliferation (Bertram 2001; Ferguson and Alt 2001; Hanahan and Weinberg 2011; Vodicka et al. 2018). In this case, DNA repair machinery may fuse the short telomeres (mistaken for damaged DNA) to form dicentric chromosomes (Ferguson and Alt 2001; Vodicka et al. 2018). The short telomeres may also trigger the cell to enter into a state of replicative senescence in which cell division is no longer supported (Bertram 2001; Hanahan and Weinberg 2011), or to undergo apoptosis (Hanahan and Weinberg 2011). In contrast, germ cells and stem cells are able to infinitely divide; this is due to their expression of the enzyme telomerase, which maintains telomere length (Bertram 2001). Most somatic cells, however, do not express telomerase and are thus limited in their replicative potential (Bertram 2001; Panov 2005; Hanahan and Weinberg 2011).
All of these processes play a role in controlling the rate of cellular proliferation in cells. In general, cellular proliferation is balanced with cell death to maintain homeostasis within an organism. If any of the above processes become aberrantly regulated such that cells begin to proliferate at excessively high rates, this may result in cancer. High rates of proliferation are considered one of the most dominant characteristics of cancer cells (Bertram 2001; Eymin and Gazzeri 2009; Hanahan and Weinberg 2011). In fact, several of the identified hallmarks of cancer are processes that relate to increases in proliferation. These hallmarks, as stated by Hanahan 2011, include: sustained proliferative signalling, evading growth suppressors, resisting cell death, and enabling replicative immortality (Hanahan and Weinberg 2011).
Sustained proliferative signalling allows cancer cells to carry out pro-proliferative activities even in the absence of external growth signals (Eymin and Gazzeri 2009; Hanahan and Weinberg 2011). This may be achieved by abnormally activated proto-oncogenes which stimulate cell proliferation and thus are able to increase the level of pro-proliferative signalling within the cell (Bertram 2001; Vogelstein and Kinzler 2004; Hanahan and Weinberg 2011; Larsen and Minna 2011). The mechanisms by which proto-oncogenes enhance proliferative signaling include: increased expression of growth factor receptors on the cell surface, increased production of ligands for growth factor receptors, constitutive activation of downstream pro-proliferative signalling molecules (Bertram 2001; Hanahan and Weinberg 2011), or structurally modified growth factor receptors that activate downstream pathways even in the absence of ligand binding (Hanahan and Weinberg 2011). In lung cancer specifically, several commonly activated proto-oncogenes include EGFR, ERBB2, MYC, KRAS, MET, CCND1, CDK4 and BCL2 (Larsen and Minna 2011).
As cells transition from normal to tumourigenic, cellular proliferation can be further enhanced by evading growth suppressors and resisting cell death (Eymin and Gazzeri 2009; Hanahan and Weinberg 2011). This is often achieved by genetic alterations that inactivate tumour suppressor genes (TSGs). TSGs encode proteins, often involved in cell cycle checkpoints, which limit cell proliferation and promote apoptosis (Harris 1996; Bertram 2001; Vogelstein and Kinzler 2004). Two of the most common TSGs inactivated in cancer include RB1 (Vogelstein and Kinzler 2004; Hanahan and Weinberg 2011) and TP53 (Harris 1996; Vogelstein and Kinzler 2004; Hanahan and Weinberg 2011). Inactivation of RB1 (and therefore decreased levels of RB) allows for uncontrolled proliferation by removing the restriction checkpoint in the cell cycle, thus allowing cells to easily pass from G1 to S (Bertram 2001; Hanahan and Weinberg 2011; Larsen and Minna 2011). In a similar fashion, inactivation of TP53 (and therefore decreased p53) removes DNA quality control, meaning that cells with damaged DNA are able to continue with cell proliferation unhindered (Bertram 2001; Panov 2005; Hanahan and Weinberg 2011; Larsen and Minna 2011). Loss of the pro-apoptotic p53 as well as downregulation of other pro-apoptotic factors, coupled with the upregulation of anti-apoptotic factors such as Bcl-2, further promotes cell proliferation by increasing the cell’s resistance to apoptotic pathways (Hanahan and Weinberg 2011; Portt et al. 2011). In terms of lung cancer, TSGs that are commonly inactivated include not only TP53 and RB1, but also STK11, CDKN2A, FHIT, RASSF1A, and PTEN (Larsen and Minna 2011).
Lastly, cancer cells often accumulate genetic abnormalities that allow them to overcome replicative senescence. These immortalized cancer cells are thus capable of dividing an infinite number of times. Immortalization is most often achieved in tumour cells through activation of telomerase. Expression of telomerase allows telomeres to be regenerated upon DNA replication, which prevents cells from undergoing replicative senescence or apoptosis from critically shortened telomeres (Bertram 2001; Panov 2005; Hanahan and Weinberg 2011; Larsen and Minna 2011). In lung cancer specifically, telomerase has been found to be activated in nearly all small cell lung cancer (SCLC) cases, and in over three-quarters of non-small cell lung cancer (NSCLC) cases (Panov 2005; Larsen and Minna 2011).

Empirical evidence:
There is moderate empirical evidence supporting the relationship between increased cellular proliferation and lung cancer. The evidence presented below is summarized in table 9, here (click link). There are several lung cancer-specific reviews available that discuss the various molecular mechanisms by which abnormal cell proliferation occurs in cells, and how this leads to carcinogenesis of the lungs (Panov 2005; Eymin and Gazzeri 2009; Sanders and Albitar 2010; Larsen and Minna 2011). Furthermore, one of the hallmarks of cancer is high levels of cellular proliferation (Hanahan and Weinberg 2011), thus aberrant cell proliferation and lung tumourigenesis will inevitably be linked. Overall, however, there is a weak empirical evidence available supporting dose, incidence and temporal concordance, and strong empirical evidence supporting essentiality for this KER.
Dose and Incidence Concordance
There are not limited studies available that assess the dose/incidence concordance between cell proliferation and lung carcinogenesis. In a few experiments, rodent lungs exposed to various carcinogens showed increased levels of proliferation and developed squamous metaplasia (Zhong et al. 2005) or full-blown tumours (Kassie et al. 2008). Furthermore, nude mice injected with carcinogenic human NSCLC cells also developed tumours within a few weeks of the injection (Pal et al. 2013; Warin et al. 2014; Sun et al. 2016; Tu et al. 2018). More studies, however, are required to further explore the dose/incidence concordance between these two events.
Temporal Concordance
Studies examining temporal concordance between increased cellular proliferation rates and lung carcinogenesis are also lacking. Multiple tumour xenograft experiments found that nude mice injected with NSCLC cells develop detectable tumours within two weeks of inoculation, which continued to increase in size over time (Pal et al. 2013; Warin et al. 2014; Sun et al. 2016; Tu et al. 2018). This tumour growth necessarily suggests a high rate of cell proliferation. Accordingly, examination of lung squamous metaplasia after 14 weeks of exposure to high levels of tobacco smoke showed increased cell proliferation markers in comparison to lungs from rats exposed to filtered air (Zhong et al. 2005). Similarly, lung tumours from mice that received carcinogens NNK and BaP orally over 4 weeks were also found to express proliferation markers when examined 27 weeks after the start of the experiment (Kassie et al. 2008). Although these studies do suggest that increased rates of proliferation occur prior to and during tumour development, more research is required to more firmly establish temporal concordance between these two events.
Essentiality
Much of the evidence for essentiality is derived from studies where anti-tumourigenic compounds were applied to in vitro and ­in vivo NSCLC models. Application of suspected anti-cancer compound cleistanthoside A tetraacetate (CAT) to lung cancer cells resulted in changes to the cell cycle such that there were fewer cells involved in proliferative cell cycle phases; there were also corresponding declines in levels of the G1/S checkpoint proteins cyclin-D1, CDK4 and CDK6 (Wanitchakool et al. 2012). Likewise, treatment of two NSCLC cell lines with histone demethylase inhibitor pargyline resulted in significant decreases in cell proliferation rates (Lv et al. 2012). In a similar fashion, treatment of EGFR- and VEGFR2-over expressing NSCLC cells with EGFR/VEGFR2 inhibitor delphinidin resulted in significant decreases in cell proliferation markers in vitro. In vivo delphinidin treatment of xenograft nude mice inoculated with these NSCLC cells accordingly led to decreased cell proliferation and dose-dependent decreases in tumour volume (Pal et al. 2013). Corresponding in vitro and in vivo results were found in NSCLC models treated with taurine, an amino acid thought to be protective against tumourigenesis. Not only were in vitro cell proliferation rates decreased in taurine-treated NSCLC cells, but anti-apoptotic Bcl-2 levels were decreased and pro-apoptotic PUMA and Bax levels were increased. When xenograft nude mice inoculated with tumour-promoting NSCLC cells were treated with either taurine, exogenous PUMA, or a combination of taurine and PUMA, there were significant in vivo declines in cell proliferation, tumour volume and tumour weight; the largest declines, however, were found in mice treated with both taurine and exogenous PUMA (Tu et al. 2018). In another experiment involving NSCLC xenograft nude mice, treatment of mice with 6-shogaol (6S; a component of dry ginger) or its metabolite cysteine-conjugated 6S (M2) resulted in decreases in cell proliferation, tumour volumes and tumour weights (Warin et al. 2014). Other experiments were performed using healthy mice that ingested carcinogens NNK and BaP over 4 weeks, and were then treated orally with suggested tumour suppressor indole-3-carbinol (I3C). Regardless of whether I3C treatment started halfway through the carcinogenic treatment period (10 - 112 µmol/g diet) or after completion of the 4 week carcinogenic paradigm (112 µmol/g diet), there were significant decreases in cell proliferation and in the number of tumours per mouse (Kassie et al. 2008).
Other evidence for the association between cell proliferation and carcinogenesis comes from studies involving genetic manipulations. NSCLC cells transfected with a vector to silence abnormally expressed histone demethylase LSD1 resulted in decreased cell proliferation in vitro. In contrast, transfection of these cells with a vector to overexpress LSD1 led to increased in vitro proliferation rates (Lv et al. 2012). NSCLC cells and tumours have also been shown to have increased levels of ZIC5, which belongs to a family of transcription factors thought to play a role in regulation of the cell cycle during periods of high proliferation. Knock-down of ZIC5 by transfecting NSCLC cells with ZIC5-silencing RNA resulted in decreased cell proliferation and decreased clone formation in vitro. In xenograft nude mice inoculated with NSCLC cells carrying the ZIC5-silencing RNA, there were also in vivo declines in tumour growth and in tumour cell proliferation relative to mice inoculated with non-manipulated NSCLC cells (Sun et al. 2016).

Uncertainties and inconsistencies:
Uncertainties in this KER are as follows:
- Inconsistencies in results were observed in studies using radiation as a stressor.The dose threshold for the onset of proliferation and lung cancer induction varies with radiation quality, individual cell sensitivity, and confounding factors (Taylor 2013). The latter two are also be true for chemical carcinogens (Malhotra et al., 2016).

Known modulating factors:
Ingestible materials, such as wine and vitamin E, may be capable of modulating cell proliferation and thus tumourigenesis. Treatment of NSCLC cells with wine at low doses was found to inhibit proliferation of the cells, suggesting that wine may have an anti-tumourigenic effect (Barron et al. 2014). Vitamin E exposure has also been associated with anti-tumourigenesis by inducing apoptosis in proliferating endothelial cells and thus decreasing angiogenesis. This is significant, as angiogenesis is required to support tumour development (Dong et al. 2007).

Quantitative understanding:
Quantitative understanding has not been well-established for this KER. In terms of human non-carcinogenic cells, 50 - 70 cell divisions are thought to be possible before telomeres become too short to support further cell division (Panov 2005); this cell division number would presumably increase in carcinogenic cells. There were no studies, however, that documented a response-response relationship between cell proliferation rates and lung carcinogenesis, and a severe lack of time scale-oriented studies. Overall, more research is required to establish a quantitative understanding of this KER.

Response-response relationship:
Not identified.

Time scale:
Studies that directly assessed the time scale between increased cellular proliferation and lung carcinogenesis are lacking. There are some studies, however, that provide details regarding the timing between these two events. In vitro experiments using lung cancer cell lines demonstrated that expression levels of key proteins involved in the regulation of the cell cycle and/or proliferation were modified by chemical inhibitors within the first 48 hours of treatment. Delphinidin caused changes in the expression levels of EGFR, pEGFR, VEGFR2 and pVEGFR2 within the first 3 hours (Pal et al. 2013), and pargyline decreased LSD1 levels within 6 hours of treatment (Lv et al. 2012). Delphinidin-induced changes to the expression of PI3K/p110, PI3K/p85, pAKT, pERK1/2, pJNK1/2, pp38, PCNA and cyclin-D1 were documented within 48 hours of treatment (Pal et al. 2013). Similarly, CAT application led to significant declines in cell cycle checkpoint proteins cyclin-D1, CDK4 and CDK6 by 36 hours post-treatment (Wanitchakool et al. 2012). Additionally, changes to the cell cycle were evident within 24 - 48 hours of CAT treatment (Wanitchakool et al. 2012), and within 48 hours of ZIC5 knockdown with silencing RNA (Sun et al. 2016). ZIC5 knockdown also caused declines in cell proliferation by 96 hours post-transfection, and declines in clone formation after 2 weeks (Sun et al. 2016). Overall, these in vitro studies demonstrate that modifications to both cell cycle regulation and cell proliferation rates in cancer cells can be affected within hours to days of a perturbance.
In vivo studies also provide information regarding the timescale between cell proliferation and tumourigenesis. Tumours in xenograft nude mice were detected within two weeks of NSCLC-cell inoculation (Pal et al. 2013; Warin et al. 2014; Sun et al. 2016; Tu et al. 2018), with one study showing tumour detection as early as 1 week post-inoculation (Warin et al. 2014).Tumours continued to grow over the experimental period until time of harvest (Pal et al. 2013; Warin et al. 2014; Sun et al. 2016; Tu et al. 2018). Differences in tumour growth rates between treated and untreated mice were evident within 13 -16 days of delphinidin treatment (Pal et al. 2013), 3 weeks of ZIC5 knock-down (Sun et al. 2016), and by 27 days of either taurine, PUMA or taurine and PUMA treatment (Tu et al. 2018). At the time of xenograft nude mouse tumour harvest (which varied between 22 days and 27 weeks), there were significant differences in markers of cell proliferation and tumour size or number in mice exposed to anti-cancer compounds and their respective controls (Kassie et al. 2008; Pal et al. 2013; Warin et al. 2014; Sun et al. 2016; Tu et al. 2018). In non-xenograft mice exposed to a high levels of tobacco smoke, increased markers of cell proliferation and the incidence of airway squamous metaplasia was evident upon sacrifice after 14 weeks of constant tobacco smoke exposure (Zhong et al. 2005).

Feedback loops:
Usually, non-cancerous cells are stimulated by growth factors originating from other cell types. For cancer cell lines, cell proliferation rates can be increased by autocrine signalling. Some cancer cells acquire the ability to produce both the growth factors and the required receptors, thus allowing the cell to respond to its own growth signals, and further stimulate more cell proliferation (Hanahan and Weinberg 2011).

Taxonomic applicability:
The domain of applicability for this KER is mammals.

References:
Barron, C.C. et al. (2014), "Inhibition of human lung cancer cell proliferation and survival by wine.", Cancer Cell Int. 14(1):1–13. doi:10.1186/1475-2867-14-6.
Bertram, J.S. (2001), "The molecular biology of cancer.", Mol. Aspects. Med. 21:166–223. doi:10.1016/S0098-2997(00)00007-8.
Dong, L.F. et al. (2007), "Vitamin E Analogues Inhibit Angiogenesis by Selective Induction of Apoptosis in Proliferating Endothelial Cells: The Role of Oxidative Stress.", Cancer Res. 67(24):11906–11914. doi:10.1158/0008-5472.CAN-07-3034.
Eymin, B. & S. Gazzeri (2010), "Role of cell cycle regulators in lung carcinogenesis.", Cell Adh Migr. 4(1):114–123.
Ferguson, D.O. & F.W. Alt (2001), "DNA double strand break repair and chromosomal translocation: Lessons from animal models.", Oncogene 20(40):5572–5579.
Hanahan, D. & R.A. Weinberg (2011), "Review Hallmarks of Cancer: The Next Generation.", Cell. 144(5):646–674. doi:10.1016/j.cell.2011.02.013.
Harris, C.C. (1996), "p53 Tuimor suppressor gene : from the basic research laboratory to the clinic —an abridged historical perspective.", Carcinogenesis.1996 Jun;17(6):1187-98. doi: 10.1093/carcin/17.6.1187.
Kassie, F. et al. (2008), NIH Public Access. 1(7):1–16. doi:10.1158/1940-6207.CAPR-08-0064.
Larsen, J.E. & J. Minna (2011), "Molecular Biology of Lung Cancer: Clinical Implications.", Clin. Chest Med., 32(4):703–740. doi:10.1016/j.ccm.2011.08.003.
Lv, T. et al. (2012), "Over-Expression of LSD1 Promotes Proliferation, Migration and Invasion in Non-Small Cell Lung Cancer.", PLoS One, 7(4):1–8. doi:10.1371/journal.pone.0035065.
Pal, H.C. et al. (2013), "Delphinidin Reduces Cell Proliferation and Induces Apoptosis of Non-Small-Cell Lung Cancer Cells by Targeting EGFR / VEGFR2 Signaling Pathways.", PLoS One, 8(10):1–13. doi:10.1371/journal.pone.0077270.
Panov, S.Z. (2005), "Molecular biology of the lung cancer.", Radiology and Oncology 39(3):197–210.
Portt, L. et al. (2011), "Biochimica et Biophysica Acta Anti-apoptosis and cell survival: A review.", BioChim Biophys Acta, 1813(1):238–259. doi:10.1016/j.bbamcr.2010.10.010.
Pucci, B., M. Kasten & A. Giordano (2000), "Cell Cycle and Apoptosis 1", Neoplasia, 2(4):291–299.doi: 10.1038/sj.neo.7900101
Sanders, H.R. & M. Albitar (2010), "Somatic mutations of signaling genes in non-small-cell lung cancer.", Cancer Genet Cytogenet. 203(1):7–15. doi:10.1016/j.cancergencyto.2010.07.134.
Sun, Q. et al. (2016), "Overexpression of ZIC5 promotes proliferation in non-small cell lung cancer.", BioChem. & Biophys Res. Comm. 479:502–509. doi:10.1016/j.bbrc.2016.09.098.
Taylor, A. (2013), "Human Radiosensitivity Report of the independent Advisory Group on Ionising Radiation.", London: Health Protection Agency 2013.
Tu, S. et al. (2018), "Effect of taurine on cell proliferation and apoptosis human lung cancer A549 cells.", Oncol. Lett. 15(4):5473–5480. doi:10.3892/ol.2018.8036.
Vodicka, P. et al. (2018), "Genetic variation of acquired structural chromosomal aberrations.", Mutat Res Gen Tox En, 836(May):13–21. doi:10.1016/j.mrgentox.2018.05.014.
Vogelstein, B. & K.W. Kinzler (2004), "Cancer genes and the pathways they control.", Nat. Med, 10(8):789–799. doi:10.1038/nm1087.
Wanitchakool, P. et al. (2012), "Cleistanthoside A tetraacetate-induced DNA damage leading to cell cycle arrest and apoptosis with the involvement of p53 in lung cancer cells.", Eur J Pharmacol. 696(1–3):35–42. doi:10.1016/j.ejphar.2012.09.029.
Warin, R.F. et al. (2014), "Induction of Lung Cancer Cell Apoptosis through a p53 Pathway by [6]-Shogaol and Its Cysteine-Conjugated Metabolite M2.", Journal of Agricultural and Food Chemistry.62(6). doi:10.1021/jf405573e.
Zhong, C. et al. (2005), "MAPK / AP-1 signal pathway in tobacco smoke-induced cell proliferation and squamous metaplasia in the lungs of rats.", Carcinogenesis 26(12):2187–2195. doi:10.1093/carcin/bgi189.